Enterobactin synthase component F (entF, b0586, UniProt P11454); also called Enterochelin synthase F, Serine-activating enzyme, Seryl-AMP ligase

Organism: Escherichia coli K-12 MG1655
EC: 6.3.2.14, 6.2.1.72
Location: Cytoplasmic
General function: Involved in ligase activity
Specific function: Activates the carboxylate group of L-serine via ATP- dependent PPi exchange reactions to the aminoacyladenylate, preparing that molecule for the final stages of enterobactin synthesis. Holo-entF acts as the catalyst for the formation of the three amide and three ester bonds present in the cyclic (2,3- dihydroxybenzoyl)serine trimer enterobactin, using seryladenylate and acyl-holo-entB (acylated with 2,3-dihydroxybenzoate by entE)

Reactions:
6 Adenosine triphosphate + 3 L-Serine + 3 2,3-Dihydroxybenzoic acid => 6 Adenosine monophosphate + enterobactin + 6 Pyrophosphate + 3 Hydrogen ion
a 2,3-dihydroxybenzoyl-[EntB isochorismatase/aryl-carrier protein] + a seryl-[EntF peptidyl-carrier protein] => a holo-[EntB isochorismatase/aryl-carrier protein] + a DHB-seryl-[EntF peptidyl-carrier protein] + Hydrogen ion
3 a DHB-seryl-[EntF peptidyl-carrier protein] => Enterochelin + 3 a holo-[EntF peptidyl-carrier protein]

Pathways:
Biosynthesis of siderophore group nonribosomal peptides (PW000760); Enterobactin Biosynthesis (PW002048); Biosynthesis of siderophore group nonribosomal peptides (ec01053)

Metabolites:
(2,3-Dihydroxybenzoyl)adenylic acid; 2,3-Dihydroxybenzoic acid; Adenosine monophosphate; Adenosine triphosphate; Enterochelin; Hydrogen ion; L-Serine; L-Seryl-AMP; Pyrophosphate

Gene Ontology:
Function: acyl carrier activity; amino acid binding; binding; carboxylic acid binding; catalytic activity; cofactor binding; hydrolase activity; hydrolase activity, acting on ester bonds; ligase activity; phosphopantetheine binding; substrate-specific transporter activity; transporter activity
Process: biosynthetic process; metabolic process

References:
PMID 9278503, PMID 9485415, PMID 16738553, PMID 2974033, PMID 3040679, PMID 1826089